Candidate Homo sapiens genes, from OCR of the figure and alias matching: ACY1, LOX, MYB, ERF

Caption: Displayed are common molecular pathways among all three wheat lines studied that may represent basal cellular response under exogenous H2O2 treatment, except for the JA/Et pathway which is specific for PmA. Pathways labeled by stars are postulated to be also involved in biotic responses according to their enrichment in PmA. MAPK, mitogen-activated protein kinase; ROS, reactive oxygen species; AOS, allene oxide synthase; LOX, lipoxygenase; 12-OPDA, 12-oxophytodienoate; ETR ethylene receptor; ERF, ethylene-responsive transcription factor; JA, jasmonic acid; ET, ethylene; CAB proteins, chlorophyll A–B binding proteins; Lea proteins, late embryogenesis abundant group 1 proteins; LTPLs, lipid transfer protein like family proteins; ER, endoplasmic reticulum.
Paper: Transcriptome Analysis of H2O2-Treated Wheat Seedlings Reveals a H2O2-Responsive Fatty Acid Desaturase Gene Participating in Powdery Mildew Resistance. Aili Li, et al. PLoS One. 2011;6(12):e28810. PMC3236209, F6
Pathway figure: Transcriptome Analysis of H2O2-Treated Wheat Seedlings Reveals a H2O2-Responsive Fatty Acid Desaturase Gene Participating in Powdery Mildew Resistance
